# trilaciclib
Type: synthetic organic, approved drug

Targets:
- cyclin dependent kinase 2 [CDK2] (inhibitor, inhibition; pIC50 5.9; human; PMID 26826116)
- cyclin dependent kinase 4 [CDK4] (inhibitor, inhibition; pIC50 9.0; human; PMID 26826116)
- cyclin dependent kinase 4 [CDK4] (inhibitor, inhibition; pKd 10.0; human; PMID 26826116)
- cyclin dependent kinase 6 [CDK6] (inhibitor, inhibition; pIC50 8.4; human; PMID 26826116)
- cyclin dependent kinase 7 [CDK7] (inhibitor, inhibition; pIC50 5.3; human; PMID 26826116)
- cyclin dependent kinase 9 [CDK9] (inhibitor, inhibition; pIC50 7.3; human; PMID 26826116)